Pathway figure: Gain of function (GOF) effect of mutant p53 and regulation of autophagy by p53 in nucleus
Paper: Triangular Relationship between p53, Autophagy, and Chemotherapy Resistance. Jingwen Xu, et al. Int J Mol Sci. 2020 Dec;21(23):8991. PMC7730978, Figure 1
Candidate Homo sapiens genes, from OCR of the figure and alias matching: PIN1, PML, MDM2, PTEN, BAX, TSC2, MTOR

Caption: Gain of function (GOF) effect of mutant p53 and regulation of autophagy by p53 in nucleus. Certain p53 mutations (such as R248Q, R273H, R175H, and R249S) have shown GOF can further promote cancer malignance and chemoresistance. p53 mutants are able to actuate various survival signaling cascades, such as the NF-κB, PDGFRβ, mevalonate, proteasomal, or integrin pathways, and activate an independent set of target genes in cooperation with other transcription factors or cofactors (such as Pin1 and PML proteins). Nuclear p53 localization can promote autophagy by regulating the mTOR pathway in a transcription-dependent manner. Some p53 targeted genes, including PTEN, TSC2, and AMPKβ, have been reported to negatively regulate mTOR, thus promoting autophagy initiation. In addition, p53 can also be associated with autophagy through the ARF-signaling pathway. Regulation between p53 and the different functional forms of autophagy can contribute to chemotherapy resistance in tumor cells.
